MNXR194861: 4-amino-4-deoxychorismate synthase (2-amino-4-deoxychorismate-forming)

Reaction: (2S)-2-amino-4-deoxychorismate + H2O = chorismate + NH4(+)
Mass and charge balanced.
Compounds:
- (2S)-2-amino-4-deoxychorismate (MNXM2042; chebi:58792), C10H10NO5, charge -1, SMILES C=C(O[C@H]1C=CC=C(C(=O)[O-])[C@@H]1[NH3+])C(=O)[O-]
- H2O (WATER; mnx:WATER), H2O, charge 0, SMILES [H]O[H]
- chorismate (MNXM337; chebi:29748), C10H8O6, charge -2, SMILES C=C(O[C@@H]1C=C(C(=O)[O-])C=C[C@H]1O)C(=O)[O-]
- NH4(+) (MNXM729302; chebi:28938), H4N, charge 1, SMILES [H][N+]([H])([H])[H]
EC numbers: 2.6.1.123 (4-amino-4-deoxychorismate synthase (2-amino-4-deoxychorismate-forming)); 2.6.1.85 (aminodeoxychorismate synthase)

The same reaction in each source database:
- KEGG R12937: Chorismate + Ammonia <=> 2-Amino-2-deoxyisochorismate + H2O
- MetaCyc RXN-22711: chorismate + ammonia + H+ => (2S)-2-amino-4-deoxy-chorismate + H2O
- Rhea 55676: chorismate + NH4(+) = (2S)-2-amino-4-deoxychorismate + H2O
- SABIO-RK 15417: NH3 + Chorismate = H2O + 2-Amino-2-deoxyisochorismic acid
